yvyE-yvhJ
Bacillus subtilis 168, DBTBS 4.1

Genes
Genes Synonyms Direction Genome position Function COG ID
yvyE yvhK + 3646753..3647406 COG1739S
yvhJ
+ 3647406..3648581 COG1316K

Operon evidence: Genome analysis
Reference:

Promoters

Binding factor Regulation Location Absolute position Binding seq.(cis-element) Experimental evidence
Spo0A Negative ND ND ND Molle V, et al. (2003): GS CH

Terminator

Terminator sequence Absolute position Position from stop codon Free energy [kcal/mol] Downstream of
AACAACTGATTCATCCTATTAAAAAATGCCCGGTCCTTTTAGAGGATCGGGCATTTTTGCGCAGAAAA
                          >>>>>>>>>>>>   <<<<<<<<<<<<
3648586..3648612
5..31
-22.9
yvhJ
